2-nitrofluorene
Homo sapiens, Comparative Toxicogenomics Database, MeSH C019499

2-nitrofluorene results in decreased expression of mRNA:
- PDCD4, TNFAIP3, TPD52 (PMID 21873647)
- CXCL8 (PMID 23724284)

2-nitrofluorene results in increased expression of mRNA:
- TNFAIP3, TPD52 (PMID 21873647)

2-nitrofluorene results in increased expression of protein:
- IL1B (PMID 36941454)

Interactions in context:
- 2-nitrofluorene binds to and results in increased activity of AHR protein (PMID 28186253)
